Caption: The related purine metabolic pathway.
Paper: Association between Related Purine Metabolites and Diabetic Retinopathy in Type 2 Diabetic Patients. Jianfei Xia, et al. Int J Endocrinol. 2014;2014:651050. PMC3943397, F1
Pathway figure: The related purine metabolic pathway
